Pathway figure: New Insight into the Effects of Metformin on Diabetic Retinopathy, Aging and Cancer: Nonapoptotic Cell Death, Immunosuppression, and Effects beyond the AMPK Pathway
Paper: New Insight into the Effects of Metformin on Diabetic Retinopathy, Aging and Cancer: Nonapoptotic Cell Death, Immunosuppression, and Effects beyond the AMPK Pathway. Sheng-Kai Hsu, et al. Int J Mol Sci. 2021 Sep;22(17):9453. PMC8430477, F3
Candidate Homo sapiens genes, from OCR of the figure and alias matching: RIPK1, RIPK3, MLKL
Candidate Mus musculus genes, from OCR of the figure and alias matching: Ripk1, Ripk3, Mlkl

Caption: Necroptosis may be a double-edged sword in cancer progression. (a) In the CRPC cell line C4-2B, the combination of metformin and simvastatin upregulates RIPK1 and RIPK3, which further triggers necroptotic cell death. In the breast cancer cell line MCF-7, metformin promotes ROS generation and subsequently induces the autophosphorylation of RIPK1 at S161, leading to MLKL phosphorylation and necroptosis. (b) Metformin induces the AMPK-mediated phosphorylation of Parkin; activated Parkin blocks necroptosis and inflammation via the inhibition of RIPK3. This reduces the formation of polyps and suppresses the tumorigenesis of CRC.
